Causal activity model. Organism: Mus musculus.

1. activity of Epg5 [mutant phenotype: PMID 31628468]
   occurs in: retinal cell [PMID 31628468]
   is causally upstream of or within ubiquitin-dependent protein catabolic process [mutant phenotype: PMID 31628468]

2. activity of Epg5 [mutant phenotype: PMID 31628468]
   occurs in: retinal cell [PMID 31628468]
   is causally upstream of or within protein catabolic process [mutant phenotype: PMID 31628468]

3. activity of Epg5 [mutant phenotype: PMID 31628468]
   occurs in: retina outer nuclear layer [PMID 31628468]
   is causally upstream of or within homeostasis of number of cells [mutant phenotype: PMID 31628468]

4. activity of Epg5 [mutant phenotype: PMID 31628468]
   occurs in: photoreceptor cell [PMID 31628468]
   is causally upstream of or within homeostasis of number of cells [mutant phenotype: PMID 31628468]

5. activity of Epg5 [mutant phenotype: PMID 31628468]
   occurs in: retina outer nuclear layer [PMID 31628468]
   is causally upstream of or within neuron apoptotic process [mutant phenotype: PMID 31628468]

6. activity of Epg5 [mutant phenotype: PMID 31628468]
   occurs in: retina [PMID 31628468]
   is causally upstream of or within gene expression [mutant phenotype: PMID 31628468]

7. activity of Epg5 [mutant phenotype: PMID 31628468]
   occurs in: retina [PMID 31628468]
   is causally upstream of or within response to unfolded protein [mutant phenotype: PMID 31628468]

8. activity of Epg5 [mutant phenotype: PMID 31628468]
   is causally upstream of or within photoreceptor cell differentiation [mutant phenotype: PMID 31628468]

Gene products: Epg5

Model: Epg5 mouse PMID:31628468